Organism: Homo sapiens

Regulation collected from pathway and interaction resources:
AR (Androgen receptor) regulates transcription of [this gene product] [HTRIdb; PMID 20610535]
FOXP3 (Forkhead box protein P3) regulates transcription of [this gene product] [HTRIdb; PMID 20554955]
TP63 (Tumor protein 63) induces transcription of [this gene product] [HTRI, HTRIdb, DoRothEA confidence D; PMID 17521434]

Intercellular roles and location: intracellular

Target: ME3
Identifier: Q16798
Protein name: NADP-dependent malic enzyme, mitochondrial